A biosynthetic gene cluster
Organism: Rothia  aeria  F0474 (NCBI taxon 1125724)
Biosynthetic class: ribosomal, RiPP (RiPP type Lasso peptide)
Locus: AJJQ00000000.1, positions 228536-269479. Evidence linking the locus to the compound: Correlation of genomic and metabolomic data [doi:10.1002/bip.22326]; Heterologous expression [doi:10.1002/bip.22326]
Annotation: completeness complete, quality low, entry retired (validation failed).

References: doi:10.1002/bip.22326, doi:10.1038/s41564-023-01524-6

This cluster makes LAS-1009, LAS-1010, LAS-917 (MIBiG BGC0003098).

Compounds
LAS-1009: class Macrocyclic; structure evidence: MS/MS [doi:10.1038/s41564-023-01524-6]
LAS-1010: class Macrocyclic; structure evidence: MS/MS [doi:10.1038/s41564-023-01524-6]
LAS-917: class Macrocyclic; structure evidence: MS/MS [doi:10.1038/s41564-023-01524-6]